MNXR206997: reaction in the MetaNetX namespace

Reaction: Torasemide-M1 [side 1] = Torasemide-M1 [side 2]
Mass and charge balanced. Transport between compartments.
Compounds:
- Torasemide-M1 (MNXM1560775; vmhM:tmdm1), C16H19N4O4S, charge -1, SMILES CC(C)[N-]C(=O)NS(=O)(=O)C1=CNC=CC1=NC1=CC=CC(CO)=C1

The same reaction in each source database:
- VMH TMDM1itr: Torasemide-M1 [endoplasmic reticulum] => Torasemide-M1 [cytosol]
